aflatoxins B2 and G2 biosynthesis

6 reactions in ModelSEED biochemistry, ordered through shared intermediates.

1. RXN-9499.c (rxn25628): dihydrodemethylsterigmatocystin => Versicolorin C
2. RXN-9500.c (rxn25631): S-Adenosyl-L-methionine + dihydrodemethylsterigmatocystin <=> S-Adenosyl-homocysteine + H+ + dihydrosterigmatocystin. EC 2.1.1.109
3. RXN-9501.c (rxn25632): S-Adenosyl-L-methionine + dihydrosterigmatocystin <=> S-Adenosyl-homocysteine + H+ + dihydro-O-methylsterigmatocystin. EC 2.1.1.110
4. RXN-9502.c (rxn25633): 2 NADPH + 2 O2 + 2 H+ + dihydro-O-methylsterigmatocystin => H2O + 2 NADP + CO2 + Methanol + Aflatoxin B2
5. RXN-9503.c (rxn25635): dihydro-O-methylsterigmatocystin => Aflatoxin G2
6. unnamed reaction (rxn45711): 2 O2 + 2 Reduced flavin + dihydro-O-methylsterigmatocystin <=> H2O + CO2 + 2 H+ + Methanol + 2 Flavin + Aflatoxin B2

Classes: Secondary Metabolite Biosynthesis

Contained in: superpathway of aflatoxin biosynthesis